MNXR181812: aldehyde dehydrogenase [NAD(P)+]

Reaction: 2-phenylacetaldehyde + NADP(+) + H2O = NADPH + octanoate
Not balanced or not checked.
Compounds:
- 2-phenylacetaldehyde (MNXM473; chebi:16424), C8H8O, charge 0, SMILES O=CCC1=CC=CC=C1
- NADP(+) (MNXM5; chebi:58349), C21H25N7O17P3, charge -3, SMILES NC(=O)C1=CC=C[N+]([C@@H]2O[C@H](COP(=O)([O-])OP(=O)([O-])OC[C@H]3O[C@@H](N4C=NC5=C4N=CN=C5N)[C@H](OP(=O)([O-])[O-])[C@@H]3O)[C@@H](O)[C@H]2O)=C1
- H2O (WATER; mnx:WATER), H2O, charge 0, SMILES [H]O[H]
- NADPH (MNXM738702; chebi:57783), C21H26N7O17P3, charge -4, SMILES NC(=O)C1=CN([C@@H]2O[C@H](COP(=O)([O-])OP(=O)([O-])OC[C@H]3O[C@@H](N4C=NC5=C4N=CN=C5N)[C@H](OP(=O)([O-])[O-])[C@@H]3O)[C@@H](O)[C@H]2O)C=CC1
- octanoate (MNXM750; chebi:25646), C8H15O2, charge -1, SMILES CCCCCCCC(=O)[O-]
EC numbers: 1.2.1.5 (aldehyde dehydrogenase [NAD(P)(+)])

The same reaction in each source database:
- ModelSEED rxn36496 (aldehyde dehydrogenase [NAD(P)+]; ALDEHYDE-DEHYDROGENASE-NADORNOP+-RXN.c.metaexp.CPD-195_NADP_NADPH_PHENYLACETALDEHYDE; ALDH; aldehyde:NAD(P)+ oxidoreductase): H2O + NADP + 6 H+ + alpha-Tolualdehyde = NADPH + octanoate
